Schematic representation of glucosylceramide biosynthetic pathway in yeast and mammals
Plasma Membrane Lipids and Their Role in Fungal Virulence. Antonella Rella, et al. Prog Lipid Res. ;61:63-72. PMC4733445, Figure 2

Schematic representation of glucosylceramide biosynthetic pathway in yeast and mammals. The gray boxes indicate the differences between yeast and mammals glucosylceramide. 3-kdhSph: 3-ketodihydrosphingosine; dhSph: dihydrosphingosine; dhCer: dihydroceramide; OH-Cer: α-hydroxyceramide; OH-Δ8-Cer: α-hydroxy-Δ8-ceramide; OH-Δ8,9-Me-Cer: α-hydroxy-Δ8,9-ceramide; OH-Δ8,9-Me-GlcCer: α-hydroxy-Δ8,9-methyl-glucosylceramide; Cer: ceramide; GlcCer: glucosylceramide.
